Thioacetamide (part 5 of 9)
Rattus norvegicus, Comparative Toxicogenomics Database, MeSH D013853

- silybin-phytosome inhibits the reaction [Thioacetamide results in increased expression of GPT protein] (PMID 24704557)
- Silymarin inhibits the reaction [Thioacetamide results in increased activity of GPT protein] (PMID 38504479)
- Silymarin inhibits the reaction [Thioacetamide results in increased expression of GPT protein] (PMID 33503444)
- [Thioacetamide co-treated with Galactosamine co-treated with Lipopolysaccharides] results in increased expression of GPT protein (PMID 36414212)
- Thioctic Acid inhibits the reaction [Thioacetamide results in increased expression of GPT protein] (PMID 24704557)
- thymoquinone inhibits the reaction [Thioacetamide results in increased activity of GPT protein] (PMID 38504479)
- Trimetazidine inhibits the reaction [Thioacetamide results in increased expression of GPT protein] (PMID 39716576)
- Ursodeoxycholic Acid inhibits the reaction [Thioacetamide results in increased activity of GPT protein] (PMID 34155936)
- Valproic Acid inhibits the reaction [Thioacetamide results in increased expression of GPT protein] (PMID 24812151)
- Verapamil inhibits the reaction [Thioacetamide results in increased expression of GPT protein] (PMID 30526075)
- [Diethylnitrosamine co-treated with Thioacetamide] results in decreased expression of GPX1 mRNA (PMID 28943392)
- [Diethylnitrosamine co-treated with Thioacetamide co-treated with Thioctic Acid] results in increased expression of GPX2 mRNA (PMID 23830814)
- [Diethylnitrosamine co-treated with Thioacetamide] results in increased expression of GPX2 mRNA (PMID 23830814)
- [Diethylnitrosamine co-treated with Thioacetamide] results in decreased expression of GRHPR mRNA (PMID 28943392)
- Silymarin inhibits the reaction [Thioacetamide results in decreased activity of GSR protein] (PMID 38504479)
- thymoquinone inhibits the reaction [Thioacetamide results in decreased activity of GSR protein] (PMID 38504479)
- Dimethyl Sulfoxide inhibits the reaction [Thioacetamide results in decreased expression of GSTA1 protein] (PMID 12370186)
- [Diethylnitrosamine co-treated with Thioacetamide] results in increased expression of GSTA2 mRNA (PMID 28943392)
- [Diethylnitrosamine co-treated with Thioacetamide co-treated with Thioctic Acid] results in increased expression of GSTM1 mRNA (PMID 23830814)
- [Diethylnitrosamine co-treated with Thioacetamide] results in increased expression of GSTM1 mRNA (PMID 23830814, 28943392)
- Dimethyl Sulfoxide inhibits the reaction [Thioacetamide results in decreased expression of GSTM1 protein] (PMID 12370186)
- [Diethylnitrosamine co-treated with Thioacetamide] results in decreased expression of GSTM3 mRNA (PMID 28943392)
- [Diethylnitrosamine co-treated with Thioacetamide] results in increased expression of GSTP1 mRNA (PMID 28943392)
- [Diethylnitrosamine co-treated with Thioacetamide] results in increased expression of GSTP2 mRNA (PMID 28943392)
- [Diethylnitrosamine co-treated with Thioacetamide] results in decreased expression of GSTP3 mRNA (PMID 28943392)
- [Diethylnitrosamine co-treated with Thioacetamide] results in decreased expression of GULO mRNA (PMID 28943392)
- [Diethylnitrosamine co-treated with Thioacetamide] results in decreased expression of H2AC1 protein (PMID 27914986)
- [Diethylnitrosamine co-treated with Thioacetamide] results in decreased expression of HABP2 mRNA (PMID 28943392)
- [Diethylnitrosamine co-treated with Thioacetamide] results in decreased expression of HACL1 mRNA (PMID 28943392)
- [Diethylnitrosamine co-treated with Thioacetamide] results in decreased expression of HAL mRNA (PMID 28943392)
- [Diethylnitrosamine co-treated with Thioacetamide] results in decreased expression of HAO2 mRNA (PMID 28943392)
- Niclosamide inhibits the reaction [Thioacetamide results in increased expression of HES1 mRNA] (PMID 32961231)
- Poloxamer promotes the reaction [Niclosamide inhibits the reaction [Thioacetamide results in increased expression of HES1 mRNA]] (PMID 32961231)
- HGF protein inhibits the reaction [Thioacetamide results in increased expression of TGFB1 mRNA] (PMID 10677585)
- Febuxostat inhibits the reaction [Thioacetamide results in increased expression of HMGB1 protein] (PMID 39489394)
- [Diethylnitrosamine co-treated with Thioacetamide] results in increased expression of HMGCR mRNA (PMID 28943392)
- [Diethylnitrosamine co-treated with Thioacetamide] results in decreased expression of HMGCS2 mRNA (PMID 28943392)
- Curcumin inhibits the reaction [Thioacetamide results in decreased expression of HMOX1 mRNA] (PMID 32718261)
- Febuxostat inhibits the reaction [Thioacetamide results in decreased expression of HMOX1 protein] (PMID 39489394)
- pomegranate fruit rind inhibits the reaction [Thioacetamide results in decreased expression of HMOX1 mRNA] (PMID 32718261)
- pomegranate fruit rind promotes the reaction [Curcumin inhibits the reaction [Thioacetamide results in decreased expression of HMOX1 mRNA]] (PMID 32718261)
- Verapamil inhibits the reaction [Thioacetamide results in decreased expression of HMOX1 mRNA] (PMID 30526075)
- Lactulose inhibits the reaction [[Thioacetamide co-treated with Galactosamine co-treated with Lipopolysaccharides] results in increased expression of HP protein] (PMID 36414212)
- qingdu inhibits the reaction [[Thioacetamide co-treated with Galactosamine co-treated with Lipopolysaccharides] results in increased expression of HP protein] (PMID 36414212)
- [Thioacetamide co-treated with Galactosamine co-treated with Lipopolysaccharides] results in increased expression of HP protein (PMID 36414212)
- [Diethylnitrosamine co-treated with Thioacetamide] results in decreased expression of HPD mRNA (PMID 28943392)
- [Diethylnitrosamine co-treated with Thioacetamide] results in decreased expression of HRG mRNA (PMID 28943392)
- Acetylcysteine inhibits the reaction [Thioacetamide results in increased expression of HSBP1 protein] (PMID 17103249)
- Indomethacin inhibits the reaction [Thioacetamide results in increased expression of HSBP1 protein] (PMID 17103249)
- [Diethylnitrosamine co-treated with Thioacetamide] results in decreased expression of HSD17B6 mRNA (PMID 28943392)
- [Diethylnitrosamine co-treated with Thioacetamide] results in decreased expression of HSD3B1 mRNA (PMID 28943392)
- [Diethylnitrosamine co-treated with Thioacetamide] results in decreased expression of HSD3B5 mRNA (PMID 28943392)
- [Diethylnitrosamine co-treated with Thioacetamide] results in increased expression of HSP90AA1 mRNA (PMID 28943392)
- gadolinium chloride inhibits the reaction [Thioacetamide results in increased expression of HSPA1A mRNA] (PMID 12963478)
- gadolinium chloride inhibits the reaction [Thioacetamide results in increased expression of HSPA1A protein] (PMID 12963478)
- [Diethylnitrosamine co-treated with Thioacetamide] results in increased expression of ICA1 mRNA (PMID 28943392)
- honokiol inhibits the reaction [Thioacetamide results in decreased activity of IDH2 protein] (PMID 33522075)
- [Diethylnitrosamine co-treated with Thioacetamide] results in increased expression of IFITM2 mRNA (PMID 28943392)
- Berberine inhibits the reaction [Thioacetamide results in increased expression of IFNG mRNA] (PMID 30138605)
- [Diethylnitrosamine co-treated with Thioacetamide] results in decreased expression of IGF1 mRNA (PMID 28943392)
- [Diethylnitrosamine co-treated with Thioacetamide] results in decreased expression of IGFALS mRNA (PMID 28943392)
- halofuginone inhibits the reaction [Thioacetamide results in decreased expression of IGFBP1 mRNA] (PMID 14739098)
- halofuginone inhibits the reaction [Thioacetamide results in increased expression of IGFBP3 mRNA] (PMID 14739098)
- [Berberine co-treated with Thioacetamide] results in increased expression of IL10 mRNA (PMID 30138605)
- Coffee inhibits the reaction [Thioacetamide results in increased expression of IL10 protein] (PMID 22899499)
- Febuxostat inhibits the reaction [Thioacetamide results in decreased expression of IL10 protein] (PMID 39489394)
- indole-3-carbinol inhibits the reaction [Thioacetamide results in decreased expression of IL10 protein] (PMID 37150287)
- rebaudioside A inhibits the reaction [Thioacetamide results in increased expression of IL10 protein] (PMID 30883860)
- AM 1241 inhibits the reaction [Thioacetamide results in increased expression of IL1B protein] (PMID 33503444)
- Berberine inhibits the reaction [Thioacetamide results in increased expression of IL1B mRNA] (PMID 30138605)
- carvacrol inhibits the reaction [Thioacetamide results in increased expression of IL1B protein] (PMID 34155936)
- Curcumin inhibits the reaction [Thioacetamide results in increased expression of IL1B protein] (PMID 32718261)
- desloratadine inhibits the reaction [Thioacetamide results in increased expression of IL1B protein] (PMID 39672344)
- [Diethylnitrosamine co-treated with Thioacetamide co-treated with Thioctic Acid] results in increased expression of IL1B mRNA (PMID 23830814)
- [Diethylnitrosamine co-treated with Thioacetamide] results in increased expression of IL1B mRNA (PMID 23830814)
- Febuxostat inhibits the reaction [Thioacetamide results in increased expression of IL1B protein] (PMID 39489394)
- Iron, Dietary affects the reaction [Thioacetamide affects the expression of IL1B mRNA] (PMID 18032466)
- Methimazole inhibits the reaction [Thioacetamide results in increased expression of IL1B protein] (PMID 22564261)
- pomegranate fruit rind inhibits the reaction [Thioacetamide results in increased expression of IL1B protein] (PMID 32718261)
- pomegranate fruit rind promotes the reaction [Curcumin inhibits the reaction [Thioacetamide results in increased expression of IL1B protein]] (PMID 32718261)
- S-Adenosylmethionine inhibits the reaction [Thioacetamide results in increased expression of IL1B protein] (PMID 19822164)
- salvianolic acid A inhibits the reaction [Thioacetamide results in increased expression of IL1B protein] (PMID 19822164)
- salvianolic acid B inhibits the reaction [Thioacetamide results in increased expression of IL1B protein] (PMID 19822164)
- Silymarin inhibits the reaction [Thioacetamide results in increased expression of IL1B protein] (PMID 33503444, 38504479)
- thymoquinone inhibits the reaction [Thioacetamide results in increased expression of IL1B protein] (PMID 38504479)
- Ursodeoxycholic Acid inhibits the reaction [Thioacetamide results in increased expression of IL1B protein] (PMID 34155936)
- [Diethylnitrosamine co-treated with Thioacetamide co-treated with Thioctic Acid] results in increased expression of IL4 mRNA (PMID 23830814)
- AM 1241 inhibits the reaction [Thioacetamide results in increased expression of IL6 protein] (PMID 33503444)
- Berberine inhibits the reaction [Thioacetamide results in increased expression of IL6 mRNA] (PMID 30138605)
- Berberine inhibits the reaction [Thioacetamide results in increased expression of IL6 protein] (PMID 30138605)
- chrysin inhibits the reaction [Thioacetamide results in increased expression of IL6 protein] (PMID 30500344)
- Eugenol inhibits the reaction [Thioacetamide results in increased activity of IL6 protein] (PMID 20036707)
- Febuxostat inhibits the reaction [Thioacetamide results in increased expression of IL6 mRNA] (PMID 39489394)
- Febuxostat inhibits the reaction [Thioacetamide results in increased expression of IL6 protein] (PMID 39489394)
- gadolinium chloride inhibits the reaction [Thioacetamide results in increased expression of IL6 protein] (PMID 12963478)
- indole-3-carbinol inhibits the reaction [Thioacetamide results in increased expression of IL6 protein] (PMID 37150287)
- Iron, Dietary affects the reaction [Thioacetamide affects the expression of IL6 mRNA] (PMID 18032466)
- Lactulose inhibits the reaction [[Thioacetamide co-treated with Galactosamine co-treated with Lipopolysaccharides] results in increased expression of IL6 protein] (PMID 36414212)
- montelukast inhibits the reaction [Thioacetamide results in increased expression of IL6 protein] (PMID 39716576)
- qingdu inhibits the reaction [[Thioacetamide co-treated with Galactosamine co-treated with Lipopolysaccharides] results in increased expression of IL6 protein] (PMID 36414212)
- rebaudioside A inhibits the reaction [Thioacetamide results in increased expression of IL6 protein] (PMID 30883860)
- S100B protein promotes the reaction [Thioacetamide results in increased expression of IL6 protein] (PMID 34792689)
- S-Adenosylmethionine inhibits the reaction [Thioacetamide results in increased expression of IL6 protein] (PMID 19822164)
- salvianolic acid A inhibits the reaction [Thioacetamide results in increased expression of IL6 protein] (PMID 19822164)
- salvianolic acid B inhibits the reaction [Thioacetamide results in increased expression of IL6 protein] (PMID 19822164)
- Silymarin inhibits the reaction [Thioacetamide results in increased expression of IL6 protein] (PMID 33503444)
- [Thioacetamide co-treated with Galactosamine co-treated with Lipopolysaccharides] results in increased expression of IL6 protein (PMID 36414212)
- Trimetazidine inhibits the reaction [Thioacetamide results in increased expression of IL6 protein] (PMID 39716576)
- vinpocetine inhibits the reaction [Thioacetamide results in increased expression of IL6 protein] (PMID 32840391)
- [Diethylnitrosamine co-treated with Thioacetamide] results in increased expression of IMPDH1 mRNA (PMID 28943392)
- [Diethylnitrosamine co-treated with Thioacetamide] results in decreased expression of INHBA mRNA (PMID 28943392)
- [Diethylnitrosamine co-treated with Thioacetamide] results in decreased expression of INSIG2 mRNA (PMID 28943392)
- [Diethylnitrosamine co-treated with Thioacetamide] results in decreased expression of ITIH1 mRNA (PMID 28943392)
- [Diethylnitrosamine co-treated with Thioacetamide] results in decreased expression of ITIH3 mRNA (PMID 28943392)
- alloin inhibits the reaction [Thioacetamide results in decreased expression of KCNJ10 mRNA] (PMID 30380640)
- S100B protein promotes the reaction [Thioacetamide promotes the reaction [PTGS2 protein binds to KDR protein]] (PMID 34792689)
- S100B protein promotes the reaction [Thioacetamide results in increased expression of KDR mRNA] (PMID 34792689)
- S100B protein promotes the reaction [Thioacetamide results in increased expression of KDR protein] (PMID 34792689)
- S100B protein promotes the reaction [VEGFA protein promotes the reaction [Thioacetamide results in increased expression of KDR mRNA]] (PMID 34792689)
- Thioacetamide promotes the reaction [PTGS2 protein binds to KDR protein] (PMID 34792689)
- VEGFA protein promotes the reaction [S100B protein promotes the reaction [Thioacetamide results in increased expression of KDR mRNA]] (PMID 34792689)
- [Diethylnitrosamine co-treated with Thioacetamide] results in decreased expression of KHK mRNA (PMID 28943392)
- [Diethylnitrosamine co-treated with Thioacetamide] results in increased expression of KIF12 mRNA (PMID 28943392)
- [Diethylnitrosamine co-treated with Thioacetamide] results in increased expression of KLF6 mRNA (PMID 28943392)
- [Diethylnitrosamine co-treated with Thioacetamide] results in increased expression of KRT18 mRNA (PMID 28943392)
- [Diethylnitrosamine co-treated with Thioacetamide] results in increased expression of KRT19 mRNA (PMID 28943392)
- [Diethylnitrosamine co-treated with Thioacetamide] results in increased expression of KRT8 mRNA (PMID 28943392)
- [Diethylnitrosamine co-treated with Thioacetamide] results in increased expression of KRT8-PS1 mRNA (PMID 28943392)
- [Diethylnitrosamine co-treated with Thioacetamide] results in decreased expression of KYNU mRNA (PMID 28943392)
- [Diethylnitrosamine co-treated with Thioacetamide] results in increased expression of LCN2 mRNA (PMID 28943392)
- montelukast inhibits the reaction [Thioacetamide results in increased expression of LDHA protein] (PMID 39716576)
- Trimetazidine inhibits the reaction [Thioacetamide results in increased expression of LDHA protein] (PMID 39716576)
- [Diethylnitrosamine co-treated with Thioacetamide] results in decreased expression of LECT2 mRNA (PMID 28943392)
- Lipopolysaccharides inhibits the reaction [Thioacetamide results in increased expression of LEP protein] (PMID 17621560)
- LEPR gene mutant form inhibits the reaction [Thioacetamide results in increased expression of TGFB1 mRNA] (PMID 11984526)
- LEPR protein affects the reaction [Thioacetamide results in increased expression of TGFB1 mRNA] (PMID 11984526)
- Lipopolysaccharides inhibits the reaction [Thioacetamide results in decreased expression of LEPR mRNA] (PMID 17621560)
- [Diethylnitrosamine co-treated with Thioacetamide] results in increased expression of LGALS3 mRNA (PMID 28943392)
- [Diethylnitrosamine co-treated with Thioacetamide] results in increased expression of LGALS3BP mRNA (PMID 28943392)
- [Diethylnitrosamine co-treated with Thioacetamide] results in increased expression of LGMN mRNA (PMID 28943392)
- [Diethylnitrosamine co-treated with Thioacetamide] results in decreased expression of LIPC mRNA (PMID 28943392)
- [Diethylnitrosamine co-treated with Thioacetamide] results in increased expression of LOXL1 mRNA (PMID 28943392)
- Niclosamide inhibits the reaction [Thioacetamide results in increased expression of LRP5 mRNA] (PMID 32961231)
- Poloxamer promotes the reaction [Niclosamide inhibits the reaction [Thioacetamide results in increased expression of LRP5 mRNA]] (PMID 32961231)
- Niclosamide inhibits the reaction [Thioacetamide results in increased expression of LRP6 mRNA] (PMID 32961231)
- Poloxamer promotes the reaction [Niclosamide inhibits the reaction [Thioacetamide results in increased expression of LRP6 mRNA]] (PMID 32961231)
- [Diethylnitrosamine co-treated with Thioacetamide] results in increased expression of LSP1 mRNA (PMID 28943392)
- [Diethylnitrosamine co-treated with Thioacetamide] results in increased expression of LYZ mRNA (PMID 28943392)
- Dimethyl Sulfoxide inhibits the reaction [Thioacetamide results in increased activity of MAP3K5 protein] (PMID 12370186)
- Lactulose inhibits the reaction [Thioacetamide results in increased expression of MAP3K5 protein] (PMID 35961375)
- SB-332235 inhibits the reaction [Thioacetamide results in increased expression of MAP3K5 protein] (PMID 35961375)
- [Diethylnitrosamine co-treated with Thioacetamide] results in increased expression of MAPK1 mRNA (PMID 23830814)
- Thioctic Acid inhibits the reaction [Thioacetamide results in increased expression of MAPK1 protein] (PMID 21251946)
- [Diethylnitrosamine co-treated with Thioacetamide co-treated with Thioctic Acid] results in increased expression of MAPK14 mRNA (PMID 23830814)
- [Diethylnitrosamine co-treated with Thioacetamide] results in increased expression of MAPK14 mRNA (PMID 23830814)
- [Diethylnitrosamine co-treated with Thioacetamide co-treated with Thioctic Acid] results in increased expression of MAPK3 mRNA (PMID 23830814)
- [Diethylnitrosamine co-treated with Thioacetamide] results in increased expression of MAPK3 mRNA (PMID 23830814)
- Thioctic Acid inhibits the reaction [Thioacetamide results in increased expression of MAPK3 protein] (PMID 21251946)
- [Diethylnitrosamine co-treated with Thioacetamide co-treated with Thioctic Acid] results in increased expression of MAPK8 mRNA (PMID 23830814)
- [Diethylnitrosamine co-treated with Thioacetamide] results in increased expression of MAPK8 mRNA (PMID 23830814)
- Lactulose inhibits the reaction [Thioacetamide results in increased expression of MAPK8 protein] (PMID 35961375)
- SB-332235 inhibits the reaction [Thioacetamide results in increased expression of MAPK8 protein] (PMID 35961375)
- [Diethylnitrosamine co-treated with Thioacetamide] results in decreased expression of MASP1 mRNA (PMID 28943392)
- [Diethylnitrosamine co-treated with Thioacetamide] results in decreased expression of MAT1A mRNA (PMID 28943392)
- Lactulose inhibits the reaction [[Thioacetamide co-treated with Galactosamine co-treated with Lipopolysaccharides] results in decreased expression of MAZ mRNA] (PMID 36414212)
- Lactulose inhibits the reaction [[Thioacetamide co-treated with Galactosamine co-treated with Lipopolysaccharides] results in decreased expression of MAZ protein] (PMID 36414212)
- qingdu inhibits the reaction [[Thioacetamide co-treated with Galactosamine co-treated with Lipopolysaccharides] results in decreased expression of MAZ mRNA] (PMID 36414212)
- qingdu inhibits the reaction [[Thioacetamide co-treated with Galactosamine co-treated with Lipopolysaccharides] results in decreased expression of MAZ protein] (PMID 36414212)
- [Thioacetamide co-treated with Galactosamine co-treated with Lipopolysaccharides] results in decreased expression of MAZ mRNA (PMID 36414212)
- [Thioacetamide co-treated with Galactosamine co-treated with Lipopolysaccharides] results in decreased expression of MAZ protein (PMID 36414212)
- [Diethylnitrosamine co-treated with Thioacetamide] results in decreased expression of MBL1 mRNA (PMID 28943392)
- mecobalamin inhibits the reaction [Thioacetamide results in decreased expression of MBP mRNA] (PMID 38511258)
- mecobalamin inhibits the reaction [Thioacetamide results in decreased expression of MBP protein] (PMID 38511258)
- [Diethylnitrosamine co-treated with Thioacetamide] results in increased expression of MGP mRNA (PMID 28943392)
- ferulic acid inhibits the reaction [Thioacetamide results in decreased expression of MIR200A mRNA] (PMID 32278740)
- Gallic Acid inhibits the reaction [Thioacetamide results in decreased expression of MIR200A mRNA] (PMID 32278740)
- Silymarin inhibits the reaction [Thioacetamide results in decreased expression of MIR200A mRNA] (PMID 32278740)
- ferulic acid inhibits the reaction [Thioacetamide results in increased expression of MIR21 mRNA] (PMID 32278740)
- Gallic Acid inhibits the reaction [Thioacetamide results in increased expression of MIR21 mRNA] (PMID 32278740)
- Silymarin inhibits the reaction [Thioacetamide results in increased expression of MIR21 mRNA] (PMID 32278740)
- ferulic acid inhibits the reaction [Thioacetamide results in decreased expression of MIR30A mRNA] (PMID 32278740)
- Gallic Acid inhibits the reaction [Thioacetamide results in decreased expression of MIR30A mRNA] (PMID 32278740)
- Silymarin inhibits the reaction [Thioacetamide results in decreased expression of MIR30A mRNA] (PMID 32278740)
- Lactulose inhibits the reaction [[Thioacetamide co-treated with Galactosamine co-treated with Lipopolysaccharides] results in increased expression of MIR34C mRNA] (PMID 36414212)
- qingdu inhibits the reaction [[Thioacetamide co-treated with Galactosamine co-treated with Lipopolysaccharides] results in increased expression of MIR34C mRNA] (PMID 36414212)
- [Thioacetamide co-treated with Galactosamine co-treated with Lipopolysaccharides] results in increased expression of MIR34C mRNA (PMID 36414212)
- montelukast inhibits the reaction [Thioacetamide results in increased expression of MKI67 protein] (PMID 39716576)
- Trimetazidine inhibits the reaction [Thioacetamide results in increased expression of MKI67 protein] (PMID 39716576)
- vinpocetine inhibits the reaction [Thioacetamide results in increased expression of MKI67 protein] (PMID 32840391)
- [Diethylnitrosamine co-treated with Thioacetamide co-treated with Thioctic Acid] results in increased expression of MMP12 mRNA (PMID 23830814)
- [Diethylnitrosamine co-treated with Thioacetamide] results in increased expression of MMP12 mRNA (PMID 23830814)
- Coffee inhibits the reaction [Thioacetamide results in increased expression of MMP13 protein] (PMID 22899499)
- halofuginone promotes the reaction [Thioacetamide results in increased expression of MMP13 mRNA] (PMID 16489207)
- rebaudioside A inhibits the reaction [Thioacetamide results in increased expression of MMP13 protein] (PMID 30883860)
- [Diethylnitrosamine co-treated with Thioacetamide co-treated with Thioctic Acid] affects the expression of MMP2 mRNA (PMID 23830814)
- Iron, Dietary affects the reaction [Thioacetamide affects the expression of MMP2 mRNA] (PMID 18032466)
- rebaudioside A inhibits the reaction [Thioacetamide results in increased activity of MMP2 protein] (PMID 30883860)
- Sirolimus inhibits the reaction [Thioacetamide results in increased activity of MMP2 protein] (PMID 17050028)
- Valproic Acid inhibits the reaction [Thioacetamide results in decreased expression of MMP2 protein] (PMID 24812151)
- carvacrol inhibits the reaction [Thioacetamide results in increased expression of MMP3 protein] (PMID 34155936)
- halofuginone promotes the reaction [Thioacetamide results in increased expression of MMP3 mRNA] (PMID 16489207)
- Ursodeoxycholic Acid inhibits the reaction [Thioacetamide results in increased expression of MMP3 protein] (PMID 34155936)
- carvacrol inhibits the reaction [Thioacetamide results in increased expression of MMP9 protein] (PMID 34155936)
- rebaudioside A inhibits the reaction [Thioacetamide results in increased activity of MMP9 protein] (PMID 30883860)
- Ursodeoxycholic Acid inhibits the reaction [Thioacetamide results in increased expression of MMP9 protein] (PMID 34155936)
- Curcumin inhibits the reaction [Thioacetamide results in increased expression of MPO protein] (PMID 32718261)
- Eugenol inhibits the reaction [Thioacetamide results in increased activity of MPO protein] (PMID 20036707)
- gadolinium chloride inhibits the reaction [Thioacetamide results in increased activity of MPO protein] (PMID 12963478)
- Methimazole inhibits the reaction [Thioacetamide results in increased activity of MPO protein] (PMID 22564261)
- pomegranate fruit rind inhibits the reaction [Thioacetamide results in increased expression of MPO protein] (PMID 32718261)
- pomegranate fruit rind promotes the reaction [Curcumin inhibits the reaction [Thioacetamide results in increased expression of MPO protein]] (PMID 32718261)
- [Diethylnitrosamine co-treated with Thioacetamide] results in increased expression of MSLN mRNA (PMID 28943392)
- [Diethylnitrosamine co-treated with Thioacetamide] results in decreased expression of MTARC1 mRNA (PMID 28943392)
- [Diethylnitrosamine co-treated with Thioacetamide] results in decreased expression of MUG1 mRNA (PMID 28943392)
- [Diethylnitrosamine co-treated with Thioacetamide] results in decreased expression of MUG2 mRNA (PMID 28943392)
- [Diethylnitrosamine co-treated with Thioacetamide] results in decreased expression of MUP4 mRNA (PMID 28943392)
- [Diethylnitrosamine co-treated with Thioacetamide] results in decreased expression of MUP5 mRNA (PMID 28943392)
- desloratadine inhibits the reaction [Thioacetamide results in increased expression of MYD88 protein] (PMID 39672344)
- [Diethylnitrosamine co-treated with Thioacetamide] results in increased expression of NAP1L1 mRNA (PMID 28943392)
- [Diethylnitrosamine co-treated with Thioacetamide] results in decreased expression of NDRG2 mRNA (PMID 28943392)
- carvacrol inhibits the reaction [Thioacetamide results in decreased expression of NFE2L2 protein] (PMID 34155936)
- Cilostazol inhibits the reaction [Thioacetamide results in decreased expression of NFE2L2 protein] (PMID 30295103)
- Curcumin inhibits the reaction [Thioacetamide results in decreased expression of NFE2L2 mRNA] (PMID 32718261)
- [Diethylnitrosamine co-treated with Thioacetamide] results in increased expression of NFE2L2 mRNA (PMID 23830814)
- Febuxostat inhibits the reaction [Thioacetamide results in decreased expression of NFE2L2 protein] (PMID 39489394)
- pomegranate fruit rind inhibits the reaction [Thioacetamide results in decreased expression of NFE2L2 mRNA] (PMID 32718261)
